# (S)-3-hydroxy-3-methylglutaryl-CoA hydro-lyase (trans-3-methylglutaconyl-CoA-forming)
KEGG reaction R02085

Equation:
(S)-3-Hydroxy-3-methylglutaryl-CoA <=> 3-Methylglutaconyl-CoA + H2O

Compounds:
* H2O (C00001, H2O)
* (S)-3-Hydroxy-3-methylglutaryl-CoA (C00356, C27H44N7O20P3S)
* 3-Methylglutaconyl-CoA (C03231, C27H42N7O19P3S)

Substrate-product pairs:
* (S)-3-Hydroxy-3-methylglutaryl-CoA / 3-Methylglutaconyl-CoA (RC02416)

Pathways:
* Valine, leucine and isoleucine degradation (map00280)
* Metabolic pathways (map01100)

Modules:
* Leucine degradation, leucine => acetoacetate + acetyl-CoA (M00036)

Enzymes:
* methylglutaconyl-CoA hydratase (EC 4.2.1.18)

Orthologs:
* methylglutaconyl-CoA hydratase (AUH, K05607): human AUH; Arabidopsis AT4G16800
* methylglutaconyl-CoA hydratase (liuC, K13766)

Cross-references:
* RHEA: 21539
